# indole-3-acetate O-methyltransferase
EC 2.1.1.278
Class: Transferases > Transferring one-carbon groups > Methyltransferases
Systematic name: S-adenosyl-L-methionine:(indol-3-yl)acetate O-methyltransferase
Also called: IAA carboxylmethyltransferase; IAMT

[Reaction]
* S-adenosyl-L-methionine + (indol-3-yl)acetate = S-adenosyl-L-homocysteine + methyl (indol-3-yl)acetate

[Reactions in KEGG]
* S-Adenosyl-L-methionine + Indole-3-acetate <=> S-Adenosyl-L-homocysteine + Methyl (indol-3-yl)acetate (R10452)

[Substrates]
* S-adenosyl-L-methionine; (indol-3-yl)acetate

[Products]
* S-adenosyl-L-homocysteine; methyl (indol-3-yl)acetate

[Comment]
* Binds Mg2+. The enzyme is found in plants and is important for regulation of the plant hormone (indol-3-yl)acetate. The product, methyl (indol-3-yl)acetate is inactive as hormone [2].

[Orthologs]
* indole-3-acetate O-methyltransferase (IAMT1, K18848): Arabidopsis IAMT1

[History]
* EC 2.1.1.278 created 2013

[References]
* Zubieta C et al. Structural basis for substrate recognition in the salicylic acid carboxyl methyltransferase family. Plant Cell 15:1704-16 (2003) PMID:12897246
* Li L et al. The possible action mechanisms of indole-3-acetic acid methyl ester in Arabidopsis. Plant Cell Rep 27:575-84 (2008) PMID:17926040
* Zhao N et al. Structural, biochemical, and phylogenetic analyses suggest that indole-3-acetic acid methyltransferase is an evolutionarily ancient member of the SABATH family. Plant Physiol 146:455-67 (2008) PMID:18162595
